SynGO synapse annotation of Snap29
GO-CAM causal activity model. Organism: Rattus norvegicus.
Rationale: Fig 1: SNAP-29 was associated with synaptosomal membranes, it was present predominantly in the synaptic vesicle fraction and to a lesser extent in the plasma membrane fraction. Isolated synaptic vesicles by using anti-synaptotagmin-1-conjugated Sepharose beads showed prominent staining for SNAP29. Fig 2: SNAP-29 and synaptophysin, a marker for synaptic vesicles, were to a large extent colocalized along the entire processes of hippocampal neurons. 19/6/2018 Pim - Fig.6: "A synaptic activity-dependent effect of SNAP-29 on synaptic transmission of cultured SCGNs." - Fig.3: "Association of SNAP-29 with syntaxin-1 and SNARE complex" - Fig.4: "SNAP-29 competes with α-SNAP for binding to SNAREs". Experimental description: M&M: Rat brain synaptosomes

Annotated activities:
1. activity of Snap29 [cell fractionation, immunodetection assay, qualitative western immunoblotting, wide-field fluorescence microscopy: PMID 11707603]
   part of: regulation of synaptic vesicle exocytosis (occurs in superior cervical ganglion) [PMID 11707603]

Gene products: Snap29